2-ethylphenol
Rattus norvegicus, Comparative Toxicogenomics Database, MeSH C495777

Interactions in context:
- UGT2B1 protein results in increased glucuronidation of 2-ethylphenol (PMID 8302279)
